Activation of NFKB enhances GRK5 transcription and subsequent expression in myocytes
Involvement of Nuclear Factor κB (NF-κB) Signaling Pathway in Regulation of Cardiac G Protein-coupled Receptor Kinase 5 (GRK5) Expression. Kazi N. Islam, et al. J Biol Chem. 2012 Apr 13;287(16):12771-12778. PMC3339976, FIGURE 6

Activation of NF-κB enhances GRK5 transcription and subsequent expression in myocytes. Cardiac hypertrophic agonists activating Gq-coupled receptors activate PKC (mimicked by PMA in our study), which can lead to activation of NF-κB through ubiquitination, phosphorylation, and degradation of IκBα. Activated NF-κB-p50 and NF-κB-p65 proteins in cytoplasm are now free to move into nucleus where they can bind to the promoter of GRK5. This activated protein complex may interact with other transcription factors and coactivators in the promoter region, thereby enhancing the transcription of GRK5. This event can be blocked by inhibition of activation of the NF-κB signaling pathway, such as by antioxidants.

Text mining of the figure suggests these Homo sapiens genes: PRKCI, PRKCH, PRKCE, PRKCD, PRKCQ, PRKCZ, PRKD3, PRKCG, NFKBIA, PRKCB, PRKCA, NFKB1, GRK5, NLRP1
